MNXR161550: Phospholipid: diacylglycerol acyltransferase (18:2(9Z,12Z)/20:5(5Z,8Z,11Z,14Z,17Z)/18:2(9Z,12Z))

Reaction: 1,2-Diacyl-sn-glycerol(18:2(9Z,12Z)/20:5(5Z,8Z,11Z,14Z,17Z)) (MNXM1091559) + Phosphatidylcholine(16:1(9Z)/18:2(9Z,12Z)) (MNXM1093737) = 1-16:1(9Z)-2-lysophosphatidylcholine (MNXM1091650) + Triacylglycerol (18:2(9Z,12Z)/20:5(5Z,8Z,11Z,14Z,17Z)/18:2(9Z,12Z)) (MNXM1094223)
Not balanced or not checked.
Compounds:
- 1,2-Diacyl-sn-glycerol(18:2(9Z,12Z)/20:5(5Z,8Z,11Z,14Z,17Z)) (MNXM1091559; biggM:12dgr182n6205n3)
- Phosphatidylcholine(16:1(9Z)/18:2(9Z,12Z)) (MNXM1093737; biggM:pc1619Z182n6)
- 1-16:1(9Z)-2-lysophosphatidylcholine (MNXM1091650; biggM:1agpc161)
- Triacylglycerol (18:2(9Z,12Z)/20:5(5Z,8Z,11Z,14Z,17Z)/18:2(9Z,12Z)) (MNXM1094223; biggM:tag182n6205n3182n6)

The same reaction in each source database:
- BiGG PLDAGAT_LNA_EPA_LNA_PC_3_c (Phospholipid: diacylglycerol acyltransferase (18:2(9Z,12Z)/20:5(5Z,8Z,11Z,14Z,17Z)/18:2(9Z,12Z))): 1-16:1(9Z)-2-lysophosphatidylcholine + Triacylglycerol (18:2(9Z,12Z)/20:5(5Z,8Z,11Z,14Z,17Z)/18:2(9Z,12Z)) = Phosphatidylcholine(16:1(9Z)/18:2(9Z,12Z)) + 1,2-Diacyl-sn-glycerol(18:2(9Z,12Z)/20:5(5Z,8Z,11Z,14Z,17Z))
